One subsystem of iLJ478, a genome-scale metabolic model of Thermotoga maritima MSB8: 12 reactions and 12 genes.

1. L-aspartate oxidase, EC 1.4.1.21
   L-Aspartate + Nicotinamide adenine dinucleotide => 2 H+ + Iminoaspartate + Nicotinamide adenine dinucleotide - reduced  (cytosol)
   Genes: TM1643

2. Quinolinate synthase, EC 2.5.1.72
   Dihydroxyacetone phosphate + Iminoaspartate => 2 H2O + Phosphate + Quinolinate  (cytosol)
   Genes: TM1644

3. Nicotinate-nucleotide diphosphorylase (carboxylating), EC 2.4.2.19
   2 H+ + 5-Phospho-alpha-D-ribose 1-diphosphate + Quinolinate => CO2 + Nicotinate D-ribonucleotide + Diphosphate  (cytosol)
   Genes: TM1645

4. Nicotinate-nucleotide adenylyltransferase, EC 2.7.7.18, 2.7.7.1
   ATP + H+ + Nicotinate D-ribonucleotide <=> Deamino-NAD+ + Diphosphate  (cytosol)
   Genes: TM0097

5. NAD synthase (nh3), EC 6.3.5.1, 6.3.1.5
   ATP + Deamino-NAD+ + Ammonium => AMP + H+ + Nicotinamide adenine dinucleotide + Diphosphate  (cytosol)
   Genes: TM0645 or TM1253

6. 5'-nucleotidase, EC 3.1.3.5, 3.1.3.-
   H2O + Nicotinate D-ribonucleotide => Nicotinate D-ribonucleoside + Phosphate  (cytosol)
   Genes: ushA or TM1662

7. Nucleotide phosphatase, EC 2.4.2.1
   H+ + Nicotinate + Alpha-D-Ribose 1-phosphate <=> Nicotinate D-ribonucleoside + Phosphate  (cytosol)
   Genes: TM1737 or TM1596

8. NAD kinase, EC 2.7.1.23
   ATP + Nicotinamide adenine dinucleotide => ADP + H+ + Nicotinamide adenine dinucleotide phosphate  (cytosol)
   Genes: pnk

9. Nicotinamide-nucleotide adenylyltransferase, EC 2.7.7.18, 2.7.7.1
   ATP + H+ + NMN <=> Nicotinamide adenine dinucleotide + Diphosphate  (cytosol)
   Genes: TM0097

10. Nicotinamide ribonucleotide phosphohydrolase, EC 3.1.3.5, 3.1.3.-
   H2O + NMN => Phosphate + N Ribosylnicotinamide  (cytosol)
   Genes: TM1662 or ushA

11. Purine nucleoside phosphorylase, EC 2.4.2.1
   Phosphate + N Ribosylnicotinamide <=> H+ + Nicotinamide + Alpha-D-Ribose 1-phosphate  (cytosol)
   Genes: TM1737 or TM1596

12. Nicotinamidase, EC 3.5.1.19
   H2O + Nicotinamide => Nicotinate + Ammonium  (cytosol)
   Genes: TM0475

Genes: TM1643, pnk, TM0645, TM1253, TM1737, TM1596, TM0097, TM0475, TM1645, ushA, TM1662, TM1644

Subsystem: NAD Metabolism